Irak4: innate immunity interactions
Curated in InnateDB. Organism: Mus musculus.

Complex of 5 interactors (physical association). anti bait coimmunoprecipitation, fibroblast, embryonic fibroblast cell line, PMID 21829704
Complex of 5 interactors (physical association). coimmunoprecipitation, peritoneal macrophage, peritoneum, PMID 16951688
Irak1 physically interacts with Irak4 (physical interaction). coimmunoprecipitation, fibroblast, PMID 17337443; protein complementation assay, PMID 19378012
Irak4 interacts with Tnfrsf13b (physical association). anti bait coimmunoprecipitation, B cell, spleen, PMID 20676093
Irak4 physically interacts with Myd88 (physical interaction). two hybrid, PMID 12538665; anti tag coimmunoprecipitation, kidney cell line, PMID 12538665; protein complementation assay, PMID 19378012
Myd88 interacts with Irak4 (physical association). anti bait coimmunoprecipitation, PMID 24529375; anti tag coimmunoprecipitation, PMID 22011580; tandem affinity purification, PMID 16306937; anti bait coimmunoprecipitation, macrophage, bone marrow-derived macrophage, PMID 26651944; anti bait coimmunoprecipitation, macrophage, bone marrow-derived macrophage, PMID 26732763
Tlr4 interacts with Irak4 (physical association). coimmunoprecipitation, macrophage, ascites, PMID 18772134; affinity chromatography technology, PMID 18772134
Zap70 physically interacts with Irak4 (physical interaction). anti tag coimmunoprecipitation, T cell, T-lymphocyte cell line, PMID 16574867